PDGF receptor alpha - PDGF-BB complex
Organism: Mus musculus
Complex Portal accession: CPX-2906
Also called: PDGFRA-PDGFB heterotetramer; PDGFRA-PDGFB complex; PDGFR alpha - PDGF-BB heterotetramer; PDGFR alpha - PDGF-BB complex; PDGF receptor alpha - PDGF-BB heterotetramer
Assembly: Heterotetramer

Platelet-derived growth factor (PDGF) receptor alpha (PDGFRalpha) that is activated by its bound ligand, PDGF B-chain. PDGFRalpha is a tyrosine-protein kinase that acts as a cell-surface receptor for PDGFB, and its related A- and C-chains, PDGFA (P20033) and PDGFC (Q8CI19). It autophosphorylates on multiple tyrosines upon ligand binding initiating several signalling cascades and phosphorylation of downstream targets. Growth factor that plays an essential role in the regulation of embryonic development, cell proliferation, cell migration, survival and chemotaxis. Potent mitogen for cells of mesenchymal origin. Required for normal proliferation and recruitment of pericytes and vascular smooth muscle cells in the central nervous system, skin, lung, heart and placenta. Required for normal blood vessel development, and for normal development of kidney glomeruli. Plays an important role in wound healing.

Properties: Heterotetramer, consisting of a dimeric ligand, PDGF-BB (CPX-2905), and a receptor, PDGFRalpha, that dimerises upon ligand binding.

Gene Ontology: platelet-derived growth factor receptor binding (GO:0005161); growth factor activity (GO:0008083); platelet-derived growth factor receptor-alpha signaling pathway (GO:0035790); platelet-derived growth factor receptor-ligand complex (GO:1990270); peptidyl-tyrosine autophosphorylation (GO:0038083); platelet-derived growth factor alpha-receptor activity (GO:0005018)

Components:
Pdgfra (Platelet-derived growth factor receptor alpha, UniProt P26618), 2 copies
Pdgfb (Platelet-derived growth factor subunit B, UniProt P31240), 2 copies

EC: 2.7.10.1
Evidence: biological system reconstruction evidence based on orthology evidence used in manual assertion (ECO:0005544)
References: PMID 15207811, PMID 8440729